Heme
Gallus gallus, Comparative Toxicogenomics Database, MeSH D006418

Heme results in increased expression of protein:
- HMOX1, ZAP70 (PMID 11768235)

Heme results in increased expression of mRNA:
- HMOX1 (PMID 10933875)

Interactions in context:
- Genistein inhibits the reaction [Heme results in increased expression of HMOX1 mRNA] (PMID 11768235)
- Heme promotes the reaction [cobaltiprotoporphyrin results in increased expression of HMOX1 mRNA] (PMID 9089626)
- zinc mesoporphyrin promotes the reaction [Heme results in increased expression of HMOX1 mRNA] (PMID 10933875)
